# C1c-C1d:*-C1b:C1a+C6a+N1a-C1a+C6a+N1a
KEGG reaction class RC00472 (atom-type changes at the reaction centre, the different atoms and the matched atoms)

[Substrate-product pairs]
D-Alanine / 2-Methylserine

[Reactions]
5,10-Methylenetetrahydrofolate + D-Alanine + H2O <=> Tetrahydrofolate + 2-Methylserine (R01225)
